A logical model


Species
- Hh: levels 0-1; fixed
- Patched: symbol Ptc; levels 0-1. In the embryo, the distribution of Hh is regulated by the receptor Patched (Ptc).  In the absence of Hh binding, Ptc suppresses the function of Smoothened (Smo) (Taipale et al., 2002).  ﻿Although Ptc represses gsb expression in row 4 cells, this regulatory interaction is absent in row 5 cells and both genes are expressed.  ﻿Although Ptc represses gsbexpression in row 4 cells, this regulatory interaction is absent in row 5 cells and both genes are expressed (Fig. 4). The ability of cells in row 5 to express gsb, in spite of the presence of Ptc, enables these cells to assume row 5 rather than ro
- Smo: levels 0-1
- Pka: levels 0-1
- Ci: symbol Ci_act; levels 0-1. Cubitus interruptus (Ci) is the downstream transcription factor of Hh signalling (Hosono et al., 2003).  Ci exists in an activatory and an inhbitory forms.  Th node Ci here represents the activatory form. Hh signalling prmotes promotes the development of VM and FB via Ci (Azpiazu et al., 1996 ; Reichmann et al.,1998).
- Ci: symbol Ci_rep; levels 0-1. Cubitus interruptus (Ci) is the downstream transcription factor of Hh signalling (Hosono et al., 2003).  Ci exists in an activatory and an inhbitory forms.  Th node Ci here represents the activatory form. Hh signalling prmotes promotes the development of VM and FB via Ci (Azpiazu et al., 1996 ; Reichmann et al.,1998).
- Wg: levels 0-1; fixed
- Fz: levels 0-1
- Arm: levels 0-1
- Pan: levels 0-1
- Epidermal growth factor receptor: symbol Egfr; levels 0-1; fixed. DER (Drosophila Epidermal growth factor Receptor homolog), has been shown to fulfill multiple roles during  development. In the embryo, it plays a role in the establishment of ventral ectodermal fates and differentiation of the midline glial cells (Raz and Shilo, 1991, 1992), Malpighian tubule development (Baumann and Skaer, 1993), germ-band retraction, and head development (Schejter and Shilo, 1989; Clifford and Schiipbach 1990).  During imaginal disc development, DER was shown to be essential for the proliferation of disc cells (Clifford and  Schfpbach, 1990), vein and bristle formation in t
- Rolled or MAPK, dpERK: symbol Rl; levels 0-1. Rolled (RL) is essential to the proper functioning of the RAS signalling pathway. After phosphorylation by  DSOR1 and translocation in the nucleus, RL phosphorylates PNT, enabling it to activate pathway target genes.   Cells with a loss of function in rolled, as expected, produce the same cell-death phenotype as seen in an EGF loss of function [43]
- Pointed: symbol Pnt; levels 0-1
- pGro: levels 0-1
- Gro: levels 0-1
- wg: levels 0-1
- en: levels 0-1
- hh: levels 0-1
- vnd: levels 0-1. ﻿We find that in vnd embryos, intermediate column markers are ectopically expressed in the ventral column. Ind is detected in both ventral and intermediate column neuroectoderm (Fig. 3B; Table 1) and neuroblasts (Fig. 3E; Table 1), although because some ventral neuroblasts do not form in vnd embryos, the intermediate column neu- roblasts often shift to a more ventral position (Fig. 3E). The intermediate column marker Huckebein is also de- tected in both the ventral and intermediate columns of row 3 neuroectoderm (Fig. 3H; Table 1) and neuroblasts (13% in the ventral column; n = 311 hemisegment
- ind: levels 0-1
- msh: levels 0-1. ﻿where the msh domain is patterned due to repression of dpp  ﻿Strong repression of ind in dorsal neuro- ectodermal cells near the epidermal source of Dpp relieves Ind-dependent repression ofmsh in adorsal-most stripe ofneuroectodermal cells. Con- sistent with these genetic findings, biochemical studies have identified SEs mediating BMP re- pression in cis-regulatory modules (CRMs) of the msh versus ind genes. Mad/Med/Shn complexes bind with higher affinity to an SE site in the ind CRM than to those in the msh CRM (37). This difference in binding affinities is relevant in vivo because replacing
- NB5_6: levels 0-1
- NB5_3: levels 0-1
- NB5_2: levels 0-1
- NB7_4: levels 0-1
- NB7_1: levels 0-1

Logical rules
- Patched: level 1 if not Hh; otherwise 0
   inputs: Hh (inhibits)
   PMID 12192414
- Smo: level 1 if not Ptc; otherwise 0
   inputs: Patched (inhibits)
- Pka: level 1 if not Smo; otherwise 0
   inputs: Smo (inhibits)
- Ci (Ci_act): level 1 if Smo and not en; otherwise 0
   inputs: en (inhibits), Smo (activates)
   PMID 8985186, PMID 9435291
- Ci (Ci_rep): level 1 if Pka and not en; otherwise 0
   inputs: Pka (activates), en (inhibits)
   PMID 8985186, PMID 9435291
- Fz: level 1 if Wg; otherwise 0
   inputs: Wg (activates)
- Arm: level 1 if Fz; otherwise 0
   inputs: Fz (activates)
- Pan: level 1 if Arm; otherwise 0
   inputs: Arm (activates)
- Rolled or MAPK, dpERK: level 1 if Egfr; otherwise 0
   inputs: Epidermal growth factor receptor (activates)
   PMID 16600911
- Pointed: level 1 if Rl; otherwise 0
   inputs: Rolled or MAPK, dpERK (activates)
- pGro: level 1 if Rl or pGro; otherwise 0
   inputs: Rolled or MAPK, dpERK (activates), pGro (activates)
- Gro: level 1 if not pGro; otherwise 0
   inputs: pGro (inhibits)
- wg: level 1 if Ci_act and not Ci_rep; otherwise 0
   inputs: Ci (Ci_act) (activates), Ci (Ci_rep) (inhibits)
- en: level 1 if Pan; otherwise 0
   inputs: Pan (activates)
- hh: level 1 if en and not Ci_rep; otherwise 0
   inputs: Ci (Ci_rep) (inhibits), en (activates)
- vnd: level 1 if Pnt and not ind; otherwise 0
   inputs: ind (inhibits), Pointed (activates)
- ind: level 1 if not vnd and not Gro; otherwise 0
   inputs: vnd (inhibits), Gro (inhibits)
- msh: level 1 if not vnd and not ind; otherwise 0
   inputs: vnd (inhibits), ind (inhibits)
- NB5_6: level 1 if wg and msh; otherwise 0
   inputs: wg (activates), msh (activates)
- NB5_3: level 1 if wg and ind; otherwise 0
   inputs: wg (activates), ind (activates)
- NB5_2: level 1 if wg and vnd; otherwise 0
   inputs: wg (activates), vnd (activates)
- NB7_4: level 1 if en and msh; otherwise 0
   inputs: en (activates), msh (activates)
- NB7_1: level 1 if en and vnd; otherwise 0
   inputs: vnd (activates), en (activates)

This is Hh-Wg-Egfr-26May-AP-DV (GINsim logical model, repository ozlembahar/devo-logic).